poliumoside
Mus musculus, Comparative Toxicogenomics Database, MeSH C584242

Effects on cell and tissue processes:
- [lipopolysaccharide, Escherichia coli O111 B4 affects carboxylic acid metabolic process] which results in increased abundance of poliumoside, in Colon (PMID 38729284)
